ARHGAP33 (Rho GTPase activating protein 33)
Signalling relations curated in SPIKE. Organism: Homo sapiens.

Interacts with: SLK (Y2H) [PMID 16777849]; RAC1 (Y2H) [PMID 20936779]